Regulated entity: PAFAH1B1
Type: protein
Organism: Homo sapiens
Identifier: P43034
Protein name: Platelet-activating factor acetylhydrolase IB subunit beta

Curated causal relations that act on it:
1. DISC1 (Disrupted in schizophrenia 1 protein) up-regulates the activity of PAFAH1B1 by binding.
  Evidence (PMID 17202468; Homo sapiens, neuron): Disrupted-In-Schizophrenia 1 (DISC1) is a candidate gene for susceptibility to schizophrenia. DISC1 is reported to interact with NudE-like (NUDEL), which forms a complex with lissencephaly-1 (LIS1) and 14-3-3ε. 14-3-3ε is involved in the proper localization of NUDEL and LIS1 in axons. the association with NUDEL and LIS1 supports the notion that DISC1 contributes to the neuronal development and morphology
2. HSP90AA1 (Heat shock protein HSP 90-alpha) stabilizes PAFAH1B1 by binding.
  Evidence (PMID 20133715; Homo sapiens): The type I lissencephaly gene product LIS1, a key regulator of cytoplasmic dynein, is critical for cell proliferation, survival, and neuronal migration. However, little is known about the regulation of LIS1. Here, we identify a previously uncharacterized mammalian homolog of Aspergillus NudC, NudCL2 (NudC-like protein 2), as a regulator of LIS1. NudCL2 is localized to the centrosome in interphase, and spindle poles and kinetochores during mitosis, a pattern similar to the localization of LIS1 and cytoplasmic dynein. Depletion of NudCL2 destabilized LIS1 and led to phenotypes resembling those of either dynein or LIS1 deficiency. NudCL2 complexed with and enhanced the interaction between LIS1 and Hsp90. Either disruption of the LIS1-Hsp90 interaction with the C terminus of NudCL2 or inhibition of Hsp90 chaperone function by geldanamycin decreased LIS1 stability.
3. NUDCD2 (NudC domain-containing protein 2) stabilizes PAFAH1B1 by binding.
  Evidence (PMID 20133715; Homo sapiens, HeLa cell): The type I lissencephaly gene product LIS1, a key regulator of cytoplasmic dynein, is critical for cell proliferation, survival, and neuronal migration. However, little is known about the regulation of LIS1. Here, we identify a previously uncharacterized mammalian homolog of Aspergillus NudC, NudCL2 (NudC-like protein 2), as a regulator of LIS1. NudCL2 is localized to the centrosome in interphase, and spindle poles and kinetochores during mitosis, a pattern similar to the localization of LIS1 and cytoplasmic dynein. Depletion of NudCL2 destabilized LIS1 and led to phenotypes resembling those of either dynein or LIS1 deficiency. NudCL2 complexed with and enhanced the interaction between LIS1 and Hsp90. Either disruption of the LIS1-Hsp90 interaction with the C terminus of NudCL2 or inhibition of Hsp90 chaperone function by geldanamycin decreased LIS1 stability.
4. GDNF (Glial cell line-derived neurotrophic factor) represses the expression of PAFAH1B1 by transcriptional regulation (indirect).
  Evidence (PMID 15212950; Rattus norvegicus, neural stem cell): We characterize the network of 43 genes induced by GDNF overproduction of neuronal progenitor cells (ST14A), which mainly regulate migration and differentiation of neuronal progenitor cells. GDNF down-regulates doublecortin, Paf-ah1b (Lis1), dynamin, and a-tubulin, which are involved in neocortical lamination and cytoskeletal reorganization.